itga7 (ZFIN:ZDB-GENE-070501-10)
GO-CAM causal activity model. Organism: Danio rerio.

Annotated activities:
- itga7 acts causally upstream of or within skeletal muscle tissue development [genetic interaction: PMID 23109907]
- itga7 acts causally upstream of or within cell-matrix adhesion [mutant phenotype: PMID 18436206]
- itga7 acts causally upstream of or within muscle attachment [genetic interaction: PMID 24131632]